MNXR156214: CDP-ethanolamine: diacylglycerol ethanolamine phosphotransferase (20:5(5Z,8Z,11Z,14Z,17Z)/18:2(9Z,12Z))

Reaction: 1,2-Diacyl-sn-glycerol(20:5(5Z,8Z,11Z,14Z,17Z)/18:2(9Z,12Z)) (MNXM1091570) + CDP-ethanolamine (MNXM1103456) = Phosphatidylethanolamine(20:5(5Z,8Z,11Z,14Z,17Z)/18:2(9Z,12Z)) (MNXM1093904) + CMP (MNXM1103302)
Not balanced or not checked.
Compounds:
- 1,2-Diacyl-sn-glycerol(20:5(5Z,8Z,11Z,14Z,17Z)/18:2(9Z,12Z)) (MNXM1091570; biggM:12dgr205n3182n6)
- CDP-ethanolamine (MNXM1103456; chebi:57876), C11H19N4O11P2, charge -1, SMILES NC1=NC(=O)N([C@@H]2O[C@H](COP(=O)([O-])OP(=O)([O-])OCC[NH3+])[C@@H](O)[C@H]2O)C=C1
- Phosphatidylethanolamine(20:5(5Z,8Z,11Z,14Z,17Z)/18:2(9Z,12Z)) (MNXM1093904; biggM:pe205n3182n6)
- CMP (MNXM1103302; chebi:60377), C9H12N3O8P, charge -2, SMILES NC1=NC(=O)N([C@@H]2O[C@H](COP(=O)([O-])[O-])[C@@H](O)[C@H]2O)C=C1

The same reaction in each source database:
- BiGG ETHAPT_EPA_LNA_c (CDP-ethanolamine: diacylglycerol ethanolamine phosphotransferase (20:5(5Z,8Z,11Z,14Z,17Z)/18:2(9Z,12Z))): CMP C9H12N3O8P + H+ + Phosphatidylethanolamine(20:5(5Z,8Z,11Z,14Z,17Z)/18:2(9Z,12Z)) = CDPethanolamine C11H19N4O11P2 + 1,2-Diacyl-sn-glycerol(20:5(5Z,8Z,11Z,14Z,17Z)/18:2(9Z,12Z))
